Formation of tubulin folding intermediates by CCT/TriC

Organism: Homo sapiens
Source: Reactome R-HSA-389960; GO: protein folding (GO:0006457)

Part of: Cooperation of Prefoldin and TriC/CCT in actin and tubulin folding

TriC/CCT forms a binary complex with unfolded alpha- or beta-tubulin (Frydman et al., 1992; Gao et al., 1993). The tubulin folding intermediates produced by TriC are unstable (Gao et al., 1993). Five additional protein cofactors (cofactor A-E) are required for the generation of properly folded alpha- and beta-tubulin and for the formation of alpha/beta-tubulin heterodimers (Gao et al., 1993) (Tian et al., 1997, Cowan and Lewis 2001).
References, PMID: 8096061, 11868281, 1361170, 9265649

Steps in order:

1. ADP is exchanged for ATP in the (ADP:CCT/TriC):tubulin complex
The interaction between CCT and unfolded target proteins is thought to occur when CCT is in its ADP-bound state. ADP is then exchanged for ATP in CCT.
Reaction: 8 ATP + CCT/TRiC:ADP:non-native tubulin -> CCT/TRiC:ATP:unfolded tubulin complex + 8 ADP
Location: cytosol
Where:
  CCT/TRiC:ADP:non-native tubulin = complex of CCT/TRiC:ADP, Unfolded alpha/beta tubulin
  CCT/TRiC:ADP = complex of CCT8, CCT4, TCP1, 8 ADP, CCT7, CCT3, CCT6, CCT5, CCT2
  CCT6 = any of CCT6A, CCT6B
  Unfolded alpha/beta tubulin = any of TUBA1A unfolded, TUBA1B unfolded, TUBA1C unfolded, TUBA3C/3D unfolded, TUBA3E unfolded, TUBA4A unfolded, TUBA4B unfolded, TUBB1 unfolded, TUBB2A unfolded, TUBB2B unfolded, TUBB4A unfolded, TUBB4B unfolded, TUBB3 unfolded, TUBB6 unfolded, TUBAL3 unfolded, TUBA8 unfolded
  TUBA3C/3D unfolded = any of TUBA3C unfolded, TUBA3D unfolded
  CCT/TRiC:ATP:unfolded tubulin complex = complex of CCT8, CCT4, TCP1, CCT7, CCT3, Unfolded alpha/beta tubulin, CCT6, CCT5, CCT2, 8 ATP
References, PMID: 9153422, 7909354
Follows, from another pathway: Actin/tubulin:prefoldin complex associates with CCT/TriC (in Prefoldin mediated transfer of substrate to CCT/TriC)
Next: step 2

2. Hydrolysis of ATP and release of tubulin folding intermediate from CCT/TriC
Group II chaperonins enclose substrate proteins following substrate binding through the formation of a "built- in" lid over the central cavity. Upon ATP binding, lid formation is triggered by the transition state of ATP hydrolysis (Meyer, et al., 2003). In the case of CCT-mediated tubulin folding, one or more rounds of ATP hydrolysis are likely required before the association of non-exchangeable GTP with chaperonin-bound alpha tubulin.
Reaction: CCT/TRiC:ATP:unfolded tubulin complex + GTP -> CCT/TRiC:ADP + tubulin-GTP folding intermediate + 8 Pi
Location: cytosol
Where:
  tubulin-GTP folding intermediate = complex of GTP, alpha/beta tubulin folding intermediate
  alpha/beta tubulin folding intermediate = any of beta-tubulin folding intermediate, alpha-tubulin folding intermediate
  beta-tubulin folding intermediate = any of TUBB1 folding intermediate, TUBB2A folding intermediate, TUBB2B folding intermediate, TUBB4B folding intermediate, TUBB3 folding intermediate, TUBB4A folding intermediate, TUBB6 folding intermediate
  alpha-tubulin folding intermediate = any of TUBA1A folding intermediate, TUBA1B folding intermediate, TUBA1C folding intermediate, TUBA3C/3D folding intermediate, TUBA3E folding intermediate, TUBA4A folding intermediate, TUBA4B folding intermediate, TUBA8 folding intermediate, TUBAL3 folding intermediate
  TUBA3C/3D folding intermediate = any of TUBA3C folding intermediate, TUBA3D folding intermediate
References, PMID: 12732144
Leads on, in another pathway, to: alpha-tubulin:GTP + Cofactor E -> alpha-tubulin:GTP:Cofactor E (in Post-chaperonin tubulin folding pathway); Beta-tubulin:GTP + Cofactor D -> Beta-tubulin:GTP: Cofactor D (in Post-chaperonin tubulin folding pathway); alpha-tubulin:GTP + Cofactor B -> alpha-tubulin:GTP: Cofactor B (in Post-chaperonin tubulin folding pathway); Beta-tubulin:GTP + Cofactor A -> Beta-tubulin:GTP: Cofactor A (in Post-chaperonin tubulin folding pathway)

Participating genes (26): CCT2, CCT3, CCT4, CCT5, CCT6A, CCT6B, CCT7, CCT8, TCP1, TUBA1A, TUBA1B, TUBA1C, TUBA3C, TUBA3D, TUBA3E, TUBA4A, TUBA4B, TUBA8, TUBAL3, TUBB1, TUBB2A, TUBB2B, TUBB3, TUBB4A, TUBB4B, TUBB6